EC 5.5.1.31: hapalindole H synthase

Class: Isomerases (EC 5.-.-.-) > Intramolecular lyases (EC 5.5.-.-) > Intramolecular lyases (EC 5.5.1.-)
Reaction catalysed:
- 3-geranyl-3-[(Z)-2-isocyanoethenyl]-1H-indole = hapalindole H
Rhea reactions: 3-geranyl-3-[(Z)-2-isocyanoethenyl]-1H-indole = hapalindole H (RHEA:30663)
Comments:
- The enzyme, characterized from the cyanobacterium Fischerella ambigua UTEX 1903, forms the core structure of the hapalindole family of alkaloids.
- The enzyme is a heterodimeric complex.
